Reaction: CTP + L-PHOSPHATIDATE + H(+) = diphosphate + CDPDIACYLGLYCEROL
Mass and charge balanced.
Compounds:
- CTP (MNXM1103718; chebi:37563), C9H12N3O14P3, charge -4, SMILES NC1=NC(=O)N([C@@H]2O[C@H](COP(=O)([O-])OP(=O)([O-])OP(=O)([O-])[O-])[C@@H](O)[C@H]2O)C=C1
- L-PHOSPHATIDATE (MNXM1107832; seedM:cpd27368), C5H5O8P*2, charge -2, SMILES [*]C(=O)OC[C@H](COP(=O)([O-])[O-])OC([*])=O
- H(+) (MNXM1; mnx:PROTON), H, charge 1, SMILES [H+]
- diphosphate (MNXM11; chebi:33019), HO7P2, charge -3, SMILES [H]OP(=O)([O-])OP(=O)([O-])[O-]
- CDPDIACYLGLYCEROL (MNXM732257; seedM:cpd22517), C14H17N3O15P2*2, charge -2, SMILES [*]C(=O)OC[C@H](COP(=O)([O-])OP(=O)([O-])OC[C@H]1O[C@@H](N2C=CC(N)=NC2=O)[C@H](O)[C@@H]1O)OC([*])=O

The same reaction in each source database:
- ModelSEED: CTP + L-PHOSPHATIDATE = PPi + CDPDIACYLGLYCEROL

Names: cytidine diphosphoglyceride pyrophosphorylase; CDP diglyceride pyrophosphorylase; CDP-DG; CDP-diacylglyceride synthetase; CDP-diacylglycerol synthase; CDPDIGLYSYN-RXN.c; CTP-diacylglycerol synthetase; CTP:1,2-diacylglycerophosphate-cytidyl transferase; CTP:phosphatidate cytidylyltransferase; DAG synthetase; phosphatidate cytidyltransferase; phosphatidate cytidylyltransferase; phosphatidic acid cytidylyltransferase; CDPDIGLYSYN-RXN.d; CDPDIGLYSYN-RXN.e; CDPDIGLYSYN-RXN.m; CDPDIGLYSYN-RXN.p
EC numbers: 2.7.7.41 (phosphatidate cytidylyltransferase)
Source identifiers: ModelSEED rxn19270, ModelSEED rxn19271, ModelSEED rxn19273, ModelSEED rxn19274, ModelSEED rxn19275
MetaNetX MNXR175348
